alpha-keto-beta-methylvaleric acid
Homo sapiens, Comparative Toxicogenomics Database, MeSH C016211

Effects on cell and tissue processes:
- [[Adenosine Triphosphate co-treated with lipopolysaccharide, Escherichia coli O111 B4] affects carboxylic acid metabolic process] which results in increased abundance of alpha-keto-beta-methylvaleric acid, in THP-1 Cells (PMID 37001609)
- [[Adenosine Triphosphate co-treated with lipopolysaccharide, Escherichia coli O111 B4 co-treated with hydroxysafflor yellow A] affects carboxylic acid metabolic process] which results in increased abundance of alpha-keto-beta-methylvaleric acid, in THP-1 Cells (PMID 37001609)
